Reaction: 1,2-Diacyl-sn-glycerol(14:0/20:5(5Z,8Z,11Z,14Z,17Z)) (MNXM1091508) + Phosphatidylcholine(22:6(4Z,7Z,10Z,13Z,16Z,19Z)/18:2(9Z,12Z)) (MNXM1093814) = 1-22:6(4Z,7Z,10Z,13Z,16Z,19Z)-2-lysophosphatidylcholine (MNXM1091655) + Triacylglycerol (14:0/20:5(5Z,8Z,11Z,14Z,17Z)/18:2(9Z,12Z)) (MNXM1094166)
Not balanced or not checked.
Compounds:
- 1,2-Diacyl-sn-glycerol(14:0/20:5(5Z,8Z,11Z,14Z,17Z)) (MNXM1091508; biggM:12dgr140205n3)
- Phosphatidylcholine(22:6(4Z,7Z,10Z,13Z,16Z,19Z)/18:2(9Z,12Z)) (MNXM1093814; biggM:pc226n3182n6)
- 1-22:6(4Z,7Z,10Z,13Z,16Z,19Z)-2-lysophosphatidylcholine (MNXM1091655; biggM:1agpc226)
- Triacylglycerol (14:0/20:5(5Z,8Z,11Z,14Z,17Z)/18:2(9Z,12Z)) (MNXM1094166; biggM:tag140205n3182n6)

The same reaction in each source database:
- BiGG: 1-22:6(4Z,7Z,10Z,13Z,16Z,19Z)-2-lysophosphatidylcholine + Triacylglycerol (14:0/20:5(5Z,8Z,11Z,14Z,17Z)/18:2(9Z,12Z)) = 1,2-Diacyl-sn-glycerol(14:0/20:5(5Z,8Z,11Z,14Z,17Z)) + Phosphatidylcholine(22:6(4Z,7Z,10Z,13Z,16Z,19Z)/18:2(9Z,12Z))

Names: Phospholipid: diacylglycerol acyltransferase (14:0/20:5(5Z,8Z,11Z,14Z,17Z)/18:2(9Z,12Z))

Source identifiers: BiGG PLDAGAT_MYRS_EPA_LNA_PC_8_c
MetaNetX MNXR161683
